MNXR159843: Long O-antigen consisting of 25 repeat units group O:16 to lipopolysaccharide ligase

Reaction: Extracellular lipopolysaccharide group O:16 with a long O antigen polysaccharide + undecaprenyl diphosphate = Periplasmic O antigen group O:16 polysaccharide with a long chain length (25 repeat units) + Core oligosaccharide lipid A
Not balanced or not checked.
Compounds:
- Extracellular lipopolysaccharide group O:16 with a long O antigen polysaccharide (MNXM1092087; biggM:LPS16__L)
- undecaprenyl diphosphate (MNXM1364680; chebi:53042), C55H92O7P2, charge 0, SMILES CC(C)=CCCC(C)=CCCC(C)=CCCC(C)=CCCC(C)=CCCC(C)=CCCC(C)=CCCC(C)=CCCC(C)=CCCC(C)=CCCC(C)=CCOP(=O)(O)OP(=O)(O)O
- Periplasmic O antigen group O:16 polysaccharide with a long chain length (25 repeat units) (MNXM1092295; biggM:OA16__L)
- Core oligosaccharide lipid A (MNXM47647; biggM:colipa), C176H307N2O100P4, charge -7, SMILES CCCCCCCCCCCCCC(=O)OC(CCCCCCCCCCC)CC(=O)OC1C(NC(=O)CC(CCCCCCCCCCC)OC(=O)CCCCCCCCCCC)C(OCC2OC(OP(=O)([O-])O)C(NC(=O)CC(O)CCCCCCCCCCC)C(OC(=O)CC(O)CCCCCCCCCCC)C2O)OC(COC2(C(=O)[O-])CC(OC3(C(=O)[O-])CC(OC4(C(=O)[O-])CC(O)C(O)C(C(O)CO)O4)C(OC4OC(C)C(O)C(O)C4O)C(C(O)CO)O3)C(OC3OC(C(O)CO)C(OP(=O)([O-])O)C(OC4OC(C(O)COC5OC(C(O)CO)C(O)C(O)C5O)C(OP(=O)([O-])O)C(OC5OC(COC6OC(CO)C(O)C(O)C6O)C(O)C(OC6OC(CO)C(O)C(O)C6OC6OC(COC7OC(C(O)CO)C(O)C(O)C7O)C(O)C(O)C6O)C5O)C4O)C3O)C(C(O)CO)O2)C1OP(=O)([O-])O

The same reaction in each source database:
- BiGG OA16LL (Long O-antigen consisting of 25 repeat units group O:16 to lipopolysaccharide ligase): H+ + Undecaprenyl diphosphate + Extracellular lipopolysaccharide group O:16 with a long O antigen polysaccharide = Core oligosaccharide lipid A + Periplasmic O antigen group O:16 polysaccharide with a long chain length (25 repeat units)
